A mathematical model


Rules and equations
- d(V_membrane)/dt = (-(i_s + i_K + i_K_ACh + i_j)) / Cm
- d(w)/dt = lambda_w * cosh((V_potassium_channel_w_gate - V_3) / (2 * V_4)) * (1 / 2 * (1 + tanh((V_potassium_channel_w_gate - V_3) / V_4)) - w)
- d(u)/dt = alpha * (1 - u) - beta * u
- i_s = 1 / 2 * g_s * (1 + tanh((V_membrane - V_1) / V_2)) * (V_membrane - V_s)
- i_K = g_K * w * (V_membrane - V_K)
- i_K_ACh = 1 * 0.27 * u * (V_membrane + 90)
- alpha = 0.012332 / (1 + 4.2e-06 / ACh)
- beta = 0.01 * exp(0.0133 * (V_acetyl_choline_activated_potassium_channel_u_gate + 40))
- i_j = g_j * (V_membrane - V_B)

Parameters
V_membrane (V) = -52.0761 millivolt; Cm = 60 picoF; g_s = 382.912 picoS; V_s = 214.143 millivolt; V_1 = -35.9358 millivolt; V_2 = 7.8589 millivolt; g_K = 536.109 picoS; V_K = -259.078 millivolt; w = 0.0008971; lambda_w = 20.7796 per second; V_3 = -27.9375 millivolt; V_4 = 6.321 millivolt
V_potassium_channel_w_gate (V) millivolt; time_potassium_channel_w_gate (time) second; u = 0.234456; ACh = 1e-06 molar; V_acetyl_choline_activated_potassium_channel_u_gate (V) millivolt; time_acetyl_choline_activated_potassium_channel_u_gate (time) second; g_j = 0 picoS; V_B = -50 millivolt

This is Endresen1997_SinoatrialActionPotential (BioModels MODEL0912388235).

Publication: PMID 9039399

This a model from the article:
Chaos in weakly-coupled pacemaker cells.
Endresen LP. J Theor Biol 1997 Jan 7;184(1):41-50 9039399 ,
Abstract:
A model of the rabbit sinoatrial action potential is introduced, based on a model by Morris & Lecar. One cell is described by two nonlinear first-order ordinary differential equations, with ten constant parameters. The model is much simpler than most other models in use, but can reproduce perfectly experimentally recorded action potentials. The dynamics of two coupled cells, with and without the presence of periodic acetylcholine pulses, shows examples of bifurcations and strange attractors, mathematical phenomena characterizing chaotic motion. It remains to be clarified whether such dynamics is actually observed, for example in the small irregular variations of the normal heart rate.
This model was taken from the CellML repository and automatically converted to SBML.
The original model was: Endresen LP. (1996) - version01
The original CellML model was created by:
Noble, Penny, J
Oxford University
Department of Physiology, Anatomoy & Genetics